Relations of Homo sapiens MIR1205 in Comparative Toxicogenomics Database, through Pathway Commons

MIR1205 is affected by Arsenic [PMID 25304211]; benzo[a]pyrene [PMID 27901495]; paraquat [PMID 28619522].